Curated chemical-gene interactions, Comparative Toxicogenomics Database
Organism: Homo sapiens

Interactions in context:
- GSTA3 protein affects the metabolism of the compound analog (PMID 11418619, 11872752, 15595823)

Effects on cell and tissue processes:
- the compound analog results in decreased cell population proliferation, in HeLa Cells (PMID 25993309)
- the compound analog results in decreased cell population proliferation, in Ovary, Cell Line, Tumor (PMID 25993309)
- the compound analog results in decreased cell population proliferation, in MCF-7 Cells (PMID 25993309)
- the compound analog results in decreased cell population proliferation, in Epidermis, Cell Line, Tumor (PMID 25993309)

Compound: Androstenes (MeSH D000736)
